Organism: Homo sapiens

Ligands in cell-cell communication lists:
DSC1 (Desmocollin-1): listed by CellChatDB v2, CellTalkDB, ConnectomeDB2025, ICELLNET v2, LIANA consensus, NicheNet v2, connectomeDB2020; DESMOSOME signalling; cell-cell contact; Cell adhesion; plasma membrane ligand; PMID 27298358
DSC3 (Desmocollin-3): listed by CellChatDB v2, CellTalkDB, ConnectomeDB2025, ICELLNET v2, LIANA consensus, NicheNet v2, connectomeDB2020; DESMOSOME signalling; cell-cell contact; Cell adhesion; plasma membrane ligand; PMID 27298358
DSC2 (Desmocollin-2): listed by CellChatDB v2, ConnectomeDB2025, ICELLNET v2, LIANA consensus, NicheNet v2, connectomeDB2020; DESMOSOME signalling; cell-cell contact; Cell adhesion; plasma membrane ligand; PMID 27298358
[this receptor] (Desmoglein-3): listed by ConnectomeDB2025; PMID 21098030
FURIN (Furin): listed by NicheNet v2

Receptor: DSG3
Protein name: Desmoglein-3